# Desmocollin-1 (gene DSC1, UniProt Q08554, HMDBP07655, locus 18q12.2|18q12.1); also called Cadherin family member 1, DG2/DG3, Desmosomal glycoprotein 2/3

Organism: Homo sapiens
Location: Cell membrane; Single-pass type I membrane protein; Cell junction; desmosome
General function: Involved in calcium ion binding
Specific function: Component of intercellular desmosome junctions. Involved in the interaction of plaque proteins and intermediate filaments mediating cell-cell adhesion. May contribute to epidermal cell positioning (stratification) by mediating differential adhesiveness between cells that express different isoforms. Linked to the keratinization of epithelial tissues
Domains: Cadherin (PF00028), Cadherin_C (PF01049), Cadherin_pro (PF08758)

## Associated metabolites
Calcium

## Gene Ontology
Component: cell part; membrane; membrane part; intrinsic to membrane; integral to membrane; plasma membrane
Function: ion binding; cation binding; metal ion binding; binding; calcium ion binding
Process: cellular process; cell adhesion; cell-cell adhesion; homophilic cell adhesion

## References
PMID 17924679, PMID 17487921, PMID 8507556, PMID 8288219, PMID 11027496, PMID 1713860